1 reaction in ModelSEED biochemistry, ordered through shared intermediates.

1. H2O + Saturated-Fatty-Acyl-CoA <=> CoA + H+ + CPD66-39
  THIOESTER-RXN.c, rxn27290; EC 3.1.2.2

These steps belong to the MetaCyc pathway acyl-CoA hydrolysis.
Classes: Fatty Acid and Lipid Biosynthesis